MNXR187159: reaction in the MetaNetX namespace

Reaction: 6alpha-hydroxyteasterone (MNXM147864) + Flavin (MNXM729101) + H2O (WATER) = Reduced flavin (MNXM728242) + 6-deoxoteasterone (MNXM735212) + O2 (MNXM735438)
Not balanced or not checked.

The same reaction in each source database:
- ModelSEED rxn46923: O2 + 6-Deoxoteasterone + Reduced flavin = H2O + H+ + Flavin + 6-hydroxyteasterone
